Lipid receptors
Organism: Homo sapiens
Source: GPCRdb, family

Members (36):
- CNR1, CNR2, CYSLTR1, CYSLTR2, FFAR1, FFAR2, FFAR3, FFAR4, GPR119, GPR18, GPR42, GPR55, LPAR1, LPAR2, LPAR3, LPAR4, LPAR5, LPAR6, LTB4R, LTB4R2, OXER1, PTAFR, PTGDR, PTGDR2, PTGER1, PTGER2, PTGER3, PTGER4, PTGFR, PTGIR, S1PR1, S1PR2, S1PR3, S1PR4, S1PR5, TBXA2R